CYBB
Organism: Homo sapiens
Identifier: P04839
Protein name: NADPH oxidase 2

Regulation collected from pathway and interaction resources:
1. RAC1 (Ras-related C3 botulinum toxin substrate 1) activates CYBB [HINT, HPRD, Wang; PMID 38355798, 11893732]
2. SPI1 (Transcription factor PU.1) acts on CYBB [SPIKE; PMID 10233904]
3. Signalling regulators without a cited paper, each activates CYBB: AGER, MOK, NAMPT, RIPK3 [KEGG]; AGTR1 [KEGG-MEDICUS]; VCAM1 [Wang]
4. Signalling regulators without a cited paper, each inhibits CYBB: GATA3 [Wang]
5. CUX1 (Homeobox protein cut-like 1) induces transcription of CYBB [ExTRI, Pavlidis2021, TRRUST, DoRothEA confidence D; PMID 14605447, 15618156, 18765732, 1885602, 8663528]
6. CUX1 (Protein CASP) induces transcription of CYBB [ExTRI, Pavlidis2021, TRRUST, DoRothEA confidence D; PMID 14605447, 15618156, 18765732, 1885602, 8663528]
7. HOXA10 (Homeobox protein Hox-A10) represses transcription of CYBB [ExTRI, NTNU.Curated; PMID 10766757, 15496449, 15681849, 16210632, 17439948]
8. SPI1 (Transcription factor PU.1) induces transcription of CYBB [ARACNe-GTEx, DoRothEA-A, ExTRI, HTRI, HTRIdb, PAZAR, ReMap, RegNetwork, TRED, TRRUST, DoRothEA confidence A; PMID 10233904, 11241298, 11926990, 15618156, 9593745]
9. IRF8 (Interferon regulatory factor 8) induces transcription of CYBB [ARACNe-GTEx, DoRothEA-A, HOCOMOCO, HTRI, HTRIdb, SIGNOR, TRRUST, DoRothEA confidence A; PMID 11483597, 9593745]
10. SATB1 (DNA-binding protein SATB1) represses transcription of CYBB [ExTRI, TRRUST, DoRothEA confidence D; PMID 11577075, 14605447]
11. ELF1 (ETS-related transcription factor Elf-1) induces transcription of CYBB [TRRUST, DoRothEA confidence D; PMID 10233904]
12. EP300 (Histone acetyltransferase p300) represses transcription of CYBB [TRRUST; PMID 14605447]
13. GATA1 (Erythroid transcription factor) induces transcription of CYBB [DoRothEA-A, HTRI, HTRIdb, SIGNOR, TRRUST, DoRothEA confidence A; PMID 10734088]
14. GATA2 (Endothelial transcription factor GATA-2) represses transcription of CYBB [DoRothEA-A, GEREDB, HTRI, HTRIdb, SIGNOR, TRRUST, DoRothEA confidence A; PMID 10734088]
15. HOXA9 (Homeobox protein Hox-A9) induces transcription of CYBB [ExTRI, NTNU.Curated; PMID 15681849]
16. IRF1 (Interferon regulatory factor 1) induces transcription of CYBB [DoRothEA-A, HTRI, HTRIdb, TRRUST, DoRothEA confidence A; PMID 9593745]
17. MEIS1 (Homeobox protein Meis1) represses transcription of CYBB [NTNU.Curated; PMID 15681849]
18. PBX1 (Pre-B-cell leukemia transcription factor 1) induces transcription of CYBB [NTNU.Curated; PMID 15681849]
19. hsa-miR-34a targets the mRNA of CYBB [miRTarBase; PMID 24393844]
20. Binding partners, no direction known: CYBA [BioGRID, HINT, HPRD, KEGG, SPIKE, Wang; PMID 36122532, 11893732, 33961781, 36241643, 36413210, 38355798, 7938008, 16189514]; NCF2 [BioGRID, HINT, HPRD, SPIKE, Wang; PMID 15260500, 35577065, 38355798, 11248021, 11893732, 11917128, 16189514]; NCF4 [HPRD, Wang; PMID 11893732]

Intercellular roles and location: cell surface, cell surface enzyme, intracellular, plasma membrane, plasma membrane transmembrane, receptor, transmembrane
NetPath pathways: Tumor necrosis factor (TNF) alpha